Amino Acids (Lysine) in Methanothermobacter thermautotrophicus str. Delta H
Subsystem of Casini2022 - genome scale metabolic model (iMTD22IC) of Methanothermobacter thermautotrophicus Delta H (BioModels MODEL2211290001), a genome-scale metabolic model of Methanothermobacter thermautotrophicus str. Delta H. It holds 7 reactions and 5 genes.

- L-Aspartate 4-semialdehyde + Pyruvate ⇌ Intracellular proton, H+_c + H2O + (2S,4S)-4-Hydroxy-2,3,4,5-tetrahydrodipicolinate in the cytosol. DapA: 4-hydroxy-tetrahydrodipicolinate synthase (EC 4.3.3.7), encoded by ISG35_03750.
- Intracellular proton, H+_c + NADPH + (2S,4S)-4-Hydroxy-2,3,4,5-tetrahydrodipicolinate → H2O + NADP+, coenzyme II + L-2,3,4,5-tetrahydrodipicolinate, 2,3,4,5-Tetrahydrodipicolinate in the cytosol. DapB: 4-hydroxy-tetrahydrodipicolinate reductase (EC 1.17.1.8), encoded by ISG35_03745.
- L-Glutamate + Intracellular proton, H+_c + H2O + L-2,3,4,5-tetrahydrodipicolinate, 2,3,4,5-Tetrahydrodipicolinate → LL-2,6-Diaminoheptanedioate + 2-Oxoglutarate in the cytosol. DapL: LL-diaminopimelate aminotransferase (EC 2.6.1.83), encoded by ISG35_00265.
- LL-2,6-Diaminoheptanedioate ⇌ Meso-2,6-Diaminoheptanedioate, meso-2,6-Diaminopimelate in the cytosol. DapF: Diaminopimelate epimerase (EC 5.1.1.7), encoded by ISG35_06360.
- Meso-2,6-Diaminoheptanedioate, meso-2,6-Diaminopimelate + Intracellular proton, H+_c ⇌ CO2 + L-Lysine, 2,6-Diaminohexanoic acid in the cytosol. LysA: Diaminopimelate decarboxylase (EC 4.1.1.20), encoded by ISG35_06365.
- Intracellular proton, H+_c + NADH + (2S,4S)-4-Hydroxy-2,3,4,5-tetrahydrodipicolinate → H2O + NAD+ + L-2,3,4,5-tetrahydrodipicolinate, 2,3,4,5-Tetrahydrodipicolinate in the cytosol. DapB: 4-hydroxy-tetrahydrodipicolinate reductase (EC 1.17.1.8), encoded by ISG35_03745.
- L-2-Amino-6-oxoheptanedioate, L-2-Amino-6-oxopimelate → L-2,3,4,5-tetrahydrodipicolinate, 2,3,4,5-Tetrahydrodipicolinate + H2O + Intracellular proton, H+_c in the cytosol. spontaneous  formation Tetrahydrodipicolinate from L-2-Amino-6-oxopimelate (EC 2.3.1.117), no gene assigned.